IGKV1D-16: pathway-derived functional interactions
Reactome functional interaction network. Organism: Homo sapiens.

IGKV1D-16 acts on [catalysis, same complex, shared input] VAV2, VAV3.
IGKV1D-16 acts on [catalysis] C2, C4A, C4B, GAB2, GRAP2, ITK, LAT, LAT2, LCP2, PRKCQ, RAC1, SHC1, TEC.
IGKV1D-16 acts on and is acted on by [activation, catalysis, same complex, shared input] C1QA, C1QB, C1QC.
IGKV1D-16 acts on and is acted on by [catalysis, same complex, shared input] BLNK, BTK, CD247, CD3G, CD79A, CD79B, FCGR1A, FCGR2A, FCGR3A, GRB2, IGHD, IGHG1, IGHG2, IGHG3, IGHG4, IGHM, IGHV, IGHV1-2, IGHV1-46, IGHV1-69, IGHV2-5, IGHV2-70, IGHV3-11, IGHV3-13, IGHV3-23, IGHV3-30, IGHV3-33, IGHV3-48, IGHV3-53, IGHV3-7, IGHV3-9, IGHV4-34, IGHV4-39, IGHV4-59, IGHV7-81, IGKC, NCK1, PLCG1, PLCG2, SH3KBP1, SOS1, VAV1.
IGKV1D-16 acts on and is acted on by [catalysis, shared input] IGKV1-12, IGKV1-16, IGKV1-17, IGKV1-33, IGKV1-39, IGKV1-5, IGKV1D-12, IGKV2-29, IGKV2-30, IGKV2D-28, IGKV2D-30, IGKV2D-40, IGKV3-11, IGKV3-15, IGKV3-20, IGKV3D-20, IGKV4-1, IGKV5-2, IGLC1, IGLC2, IGLC3, IGLC6, IGLC7, IGLV, IGLV1-40, IGLV1-44, IGLV1-47, IGLV1-51, IGLV2-11, IGLV2-14, IGLV2-23, IGLV2-8, IGLV3-1, IGLV3-19, IGLV3-21, IGLV3-25, IGLV3-27, IGLV6-57, IGLV7-43, V1-11, V1-13, V1-16, V1-20, V1-3, V1-5, V1-7, V1-9, V2-11, V2-15, V2-17, V2-19, V2-8, V3-2, V3-3, V3-4, V4-1, V4-2, V4-6, V5-1, V5-4, V5-6.
IGKV1D-16 inhibits (-) and is acted on by [catalysis, inhibition, same complex] LYN.
IGKV1D-16 inhibits (-) and is acted on by [catalysis, inhibition] BLK, FYN.
IGKV1D-16 is acted on by [activation] CRP.
IGKV1D-16 is acted on by [catalysis, inhibition, same complex, shared input] SYK.
IGKV1D-16 is acted on by [catalysis] FGR, HCK, SRC, YES1.
IGKV1D-16 is functionally linked, without direction, to [same complex, same reaction, shared input] CD22, PTPN6.
IGKV1D-16 is functionally linked, without direction, to [same complex, shared input] CRK, DOCK1, ELMO1, ELMO2, FCAMR, FCER1A, FCER1G, FCGR2B, MS4A2, PIK3CA, PIK3CB, PIK3R1, PIK3R2, SERPING1.
IGKV1D-16 is functionally linked, without direction, to [same complex] AMBP, C1R, C1S, IGHA1, IGHA2, IGHE, JCHAIN.
IGKV1D-16 is functionally linked, without direction, to [shared input] ACTR2, ACTR3, ARPC1A, ARPC1B, ARPC2, ARPC3, ARPC4, ARPC5, MYH2, MYO1C.